Type I diabetes mellitus (SBML model, repository biomodels-net/path2models)

Organism: Homo sapiens
Annotated as: KEGG hsa04940

Model of “Type I diabetes mellitus” in “Homo sapiens (human)”
Type I diabetes mellitus is a disease that results from autoimmune destruction of the insulin-producing beta-cells. Certain beta-cell proteins act as autoantigens after being processed by antigen-presenting cell (APC), such as macrophages and dendritic cells, and presented in a complex with MHC-II molecules on the surface of the APC. Then immunogenic signals from APC activate CD4+ T cells, predominantly of the Th1 subset. Antigen-activated Th1 cells produce IL-2 and IFNgamma. They activate macrophages and cytotoxic CD8+ T cells, and these effector cells may kill islet beta-cells by one or both of two types of mechanisms: (1) direct interactions of antigen-specific cytotoxic T cells with a beta-cell autoantigen-MHC-I complex on the beta-cell, and (2) non-specific inflammatory mediators, such as free radicals/oxidants and cytokines (IL-1, TNFalpha, TNFbeta, IFNgamma). Type I diabetes is a polygenic disease. One of the principle determining genetic factors in diabetes incidence is the inheritance of mutant MHC-II alleles. Another plausible candidate gene is the insulin gene.
Original Entry
KGML comment: “Creation date: May 13, 2010 15:30:57 +0900 (JST)”
KGML version was: 0.71

Compartments: Type I diabetes mellitus (size 1)

Species
- ICA1: symbol qual_ICA1; KEGG hsa:3382; GeneID 3382; OMIM:147625; Ensembl ENSG00000003147; UniProt Q05084 ICA1; UniProt Q96HG3 ICA1; hgnc HGNC:5343. Original Kegg Entry Description for “ICA1, ICA69, ICAp69”: islet cell autoantigen 1, 69kDa
- NO: symbol qual_NO; KEGG C00704; KEGG C00027; KEGG C00533; CHEBI:18421; CHEBI:16240; CHEBI:16480. Original Kegg Entry O2- All given names: O2.- Superoxide anion O2- Formula: O2 Oxydol All given names: Hydrogen peroxide H2O2 Oxydol Formula: H2O2 Nitrogen monoxide All given names: Nitric oxide NO Nitrogen monoxide Formula: NO
- CD28: symbol qual_CD28; KEGG hsa:940; GeneID 940; OMIM:186760; Ensembl ENSG00000178562; UniProt P10747 CD28; UniProt B4E0L1; hgnc HGNC:1653. Original Kegg Entry Description for “CD28, MGC138290, Tp44”: CD28 molecule
- Apoptosis: symbol qual_Apoptosis; KEGG hsa04210; GO:0006915. Original Kegg Entry Apoptosis - Homo sapiens (human)
- IL12: symbol qual_IL12; KEGG hsa:3592; KEGG hsa:3593; GeneID 3592; GeneID 3593; OMIM:161560; OMIM:161561; Ensembl ENSG00000168811; Ensembl ENSG00000113302. Original Kegg Entry Description for “IL12A, CLMF, IL-12A, NFSK, NKSF1, P35”: interleukin 12A (natural killer cell stimulatory factor 1, cytotoxic lymphocyte maturation factor 1, p35) Description for “IL12B, CLMF, CLMF2, IL-12B, NKSF, NKSF2”: interleukin 12B (natural killer cell stimulatory factor 2, cytotoxic lymphocyte maturation factor 2, p40)
- CPE: symbol qual_CPE; KEGG hsa:1363; GeneID 1363; OMIM:114855; Ensembl ENSG00000109472; UniProt P16870 CPE; hgnc HGNC:2303; EC 3.4.17.10. Original Kegg Entry Description for “CPE”: carboxypeptidase E (EC:3.4.17.10)
- CD8: symbol qual_CD8; KEGG hsa:941; KEGG hsa:942; GeneID 941; GeneID 942; OMIM:112203; OMIM:601020; Ensembl ENSG00000121594; Ensembl ENSG00000114013. Original Kegg Entry Description for “CD80, B7, B7-1, B7.1, BB1, CD28LG, CD28LG1, LAB7”: CD80 molecule Description for “CD86, B7-2, B7.2, B70, CD28LG2, LAB72, MGC34413”: CD86 molecule
- PTPRN: symbol qual_PTPRN; KEGG hsa:5798; KEGG hsa:5799; GeneID 5798; GeneID 5799; OMIM:601773; OMIM:601698; Ensembl ENSG00000054356; Ensembl ENSG00000155093. Original Kegg Entry Description for “PTPRN, FLJ16131, IA-2, IA-2/PTP, IA2, ICA512, R-PTP-N”: protein tyrosine phosphatase, receptor type, N Description for “PTPRN2, IA-2beta, IAR, ICAAR, PTPRP, R-PTP-N2”: protein tyrosine phosphatase, receptor type, N polypeptide 2 (EC:3.1.3.48)
- GAD: symbol qual_GAD; KEGG hsa:2571; KEGG hsa:2572; GeneID 2571; GeneID 2572; OMIM:605363; OMIM:138275; Ensembl ENSG00000128683; Ensembl ENSG00000136750. Original Kegg Entry Description for “GAD1, CPSQ1, FLJ45882, GAD, SCP”: glutamate decarboxylase 1 (brain, 67kDa) Description for “GAD2, GAD65, MGC161605, MGC161607”: glutamate decarboxylase 2 (pancreatic islets and brain, 65kDa)
- HSPD1: symbol qual_HSPD1; KEGG hsa:3329; GeneID 3329; OMIM:118190; Ensembl ENSG00000144381; UniProt P10809 HSPD1; hgnc HGNC:5261. Original Kegg Entry Description for “HSPD1, CPN60, GROEL, HLD4, HSP-60, HSP60, HSP65, HuCHA60, SPG13”: heat shock 60kDa protein 1 (chaperonin)
- IL2: symbol qual_IL2; KEGG hsa:3558; GeneID 3558; OMIM:147680; Ensembl ENSG00000109471; UniProt P60568 IL2; UniProt Q0GK43; hgnc HGNC:6001. Original Kegg Entry Description for “IL2, IL-2, TCGF, lymphokine”: interleukin 2
- T cell receptor signaling pathway: symbol qual_T_cell_receptor_signaling_pathway; KEGG hsa04660; GO:0050852. Original Kegg Entry T cell receptor signaling pathway - Homo sapiens (human)
- INS: symbol qual_INS; KEGG hsa:3630; GeneID 3630; OMIM:176730; Ensembl ENSG00000254647; UniProt P01308 INS; hgnc HGNC:6081. Original Kegg Entry Description for “INS, IDDM2, ILPR, IRDN, MODY10”: insulin
- FASLG: symbol qual_FASLG; KEGG hsa:356; GeneID 356; OMIM:134638; Ensembl ENSG00000117560; UniProt P48023 FASLG; UniProt Q53ZZ1; hgnc HGNC:11936. Original Kegg Entry Description for “FASLG, APT1LG1, CD178, CD95-L, CD95L, FASL, TNFSF6”: Fas ligand (TNF superfamily, member 6)
- GZMB: symbol qual_GZMB; KEGG hsa:3002; GeneID 3002; OMIM:123910; Ensembl ENSG00000100453; UniProt P10144 GZMB; UniProt Q67BC3; hgnc HGNC:4709; EC 3.4.21.79. Original Kegg Entry Description for “GZMB, CCPI, CGL-1, CGL1, CSP-B, CSPB, CTLA1, CTSGL1, HLP, SECT”: granzyme B (granzyme 2, cytotoxic T-lymphocyte-associated serine esterase 1) (EC:3.4.21.79)
- HLA-D: symbol qual_HLAD; KEGG hsa:100133583; KEGG hsa:3108; KEGG hsa:3109; KEGG hsa:3111; KEGG hsa:3112; KEGG hsa:3113; KEGG hsa:3115; KEGG hsa:3117. Original Kegg Entry Description for “HLA-DMA, D6S222E, DMA, HLADM, RING6”: major histocompatibility complex, class II, DM alpha Description for “HLA-DMB, D6S221E, RING7”: major histocompatibility complex, class II, DM beta Description for “HLA-DOA, HLA-DNA, HLA-DZA, HLADZ”: major histocompatibility complex, class II, DO alpha Description for “HLA-DOB, DOB, FLJ57033”: major histocompatibility complex, class II, DO beta Description for “HLA-DPA1, DP(W3), DP(W4), HLA-DP1A, HLADP, HLASB, PLT1”: major histocompatibility complex, class II, DP alpha 1 Description for “HLA-DPB1, DPB1, FLJ57621, FLJ610
- HLA-: symbol qual_HLA; KEGG hsa:3105; KEGG hsa:3106; KEGG hsa:3107; KEGG hsa:3133; KEGG hsa:3134; KEGG hsa:3135; KEGG hsa:652614; GeneID 3105. Original Kegg Entry Description for “HLA-A, FLJ26655, HLAA”: major histocompatibility complex, class I, A Description for “HLA-B, AS, HLAB, MGC111087, SPDA1”: major histocompatibility complex, class I, B Description for “HLA-C, D6S204, FLJ27082, HLA-JY3, HLC-C, PSORS1”: major histocompatibility complex, class I, C Description for “HLA-E, DKFZp686P19218, EA1.2, EA2.1, HLA-6.2, MHC, QA1”: major histocompatibility complex, class I, E Description for “HLA-F, CDA12, HLA-5.4, HLA-CDA12, HLAF”: major histocompatibility complex, class I, F Description for “HLA-G, MHC-G”: major histocompatibility compl
- FAS: symbol qual_FAS; KEGG hsa:355; GeneID 355; OMIM:134637; Ensembl ENSG00000026103; UniProt P25445 FAS; UniProt Q5T9P3 FAS; hgnc HGNC:11920. Original Kegg Entry Description for “FAS, ALPS1A, APO-1, APT1, CD95, FAS1, FASTM, TNFRSF6”: Fas (TNF receptor superfamily, member 6)
- IFNG: symbol qual_IFNG; KEGG hsa:3458; GeneID 3458; OMIM:147570; Ensembl ENSG00000111537; UniProt P01579 IFNG; hgnc HGNC:5438. Original Kegg Entry Description for “IFNG, IFG, IFI”: interferon, gamma
- PRF1: symbol qual_PRF1; KEGG hsa:5551; GeneID 5551; OMIM:170280; Ensembl ENSG00000180644; UniProt P14222 PRF1; hgnc HGNC:9360. Original Kegg Entry Description for “PRF1, FLH2, HPLH2, MGC65093, P1, PFN1, PFP”: perforin 1 (pore forming protein)
- IL1: symbol qual_IL1; KEGG hsa:3552; KEGG hsa:3553; GeneID 3552; GeneID 3553; OMIM:147760; OMIM:147720; Ensembl ENSG00000115008; Ensembl ENSG00000125538. Original Kegg Entry Description for “IL1A, IL-1A, IL1, IL1-ALPHA, IL1F1”: interleukin 1, alpha Description for “IL1B, IL-1, IL1-BETA, IL1F2”: interleukin 1, beta
- TNF: symbol qual_TNF; KEGG hsa:7124; GeneID 7124; OMIM:191160; Ensembl ENSG00000232810; UniProt P01375 TNF; UniProt C1K3N5; UniProt Q5STB3; hgnc HGNC:11892. Original Kegg Entry Description for “TNF, DIF, TNF-alpha, TNFA, TNFSF2”: tumor necrosis factor
- LTA: symbol qual_LTA; KEGG hsa:4049; GeneID 4049; OMIM:153440; Ensembl ENSG00000226979; UniProt P01374 LTA; UniProt Q5STV3; hgnc HGNC:6709. Original Kegg Entry Description for “LTA, LT, TNFB, TNFSF1”: lymphotoxin alpha (TNF superfamily, member 1)

Logical rules
- CD28: 
   inputs: CD8 (activates)
- FAS: 
   inputs: FASLG (activates)